C1c-C1y:C6a+*-*+C1x:C1a+C5a-C1a+C1y; C5a-C1y:S2a+*-*+C1y:C1c+O5a-C1y+O1a
KEGG reaction class RC02830 (atom-type changes at the reaction centre, the different atoms and the matched atoms)

## Substrate-product pairs
  Methylmalonyl-CoA / 8,8a-Deoxyoleandolide
  (S)-Methylmalonyl-CoA / Narbonolide
  (S)-Methylmalonyl-CoA / 10-Deoxymethynolide
  (S)-Methylmalonyl-CoA / 6-Deoxyerythronolide B

## Reactions
  Malonyl-CoA + 6 Methylmalonyl-CoA + 6 NADPH + 6 H+ <=> 8,8a-Deoxyoleandolide + 7 CoA + 7 CO2 + H2O + 6 NADP+ (R06453)
  6 (S)-Methylmalonyl-CoA + Malonyl-CoA + 5 NADPH + 5 H+ <=> Narbonolide + 7 CoA + 7 CO2 + 5 NADP+ + 2 H2O (R06459)
  5 (S)-Methylmalonyl-CoA + Malonyl-CoA + 5 NADPH + 5 H+ <=> 10-Deoxymethynolide + 6 CoA + 6 CO2 + 5 NADP+ + 2 H2O (R06458)
  Propanoyl-CoA + 6 (S)-Methylmalonyl-CoA + 6 NADPH + 6 H+ <=> 6-Deoxyerythronolide B + 7 CoA + 6 CO2 + H2O + 6 NADP+ (R00918)

## Pathways
  Biosynthesis of 12-, 14- and 16-membered macrolides (rn00522)
  Metabolic pathways (rn01100)
  Biosynthesis of secondary metabolites (rn01110)

## Orthologs
  6-deoxyerythronolide-B synthase EryAI [EC:2.3.1.94] (K10817)
  narbonolide/10-deoxymethynolide synthase [EC:2.3.1.240 2.3.1.239] (K16000)
  narbonolide/10-deoxymethynolide synthase [EC:2.3.1.240 2.3.1.239] (K16001)
  narbonolide/10-deoxymethynolide synthase [EC:2.3.1.240 2.3.1.239] (K16002)
  narbonolide synthase [EC:2.3.1.240] (K16003)
  8,8a-deoxyoleandolide synthase 1 (K16007)
  6-deoxyerythronolide B synthase EryAII [EC:2.3.1.94] (K24563)
  6-deoxyerythronolide B synthase EryAIII [EC:2.3.1.94] (K24564)
  8,8a-deoxyoleandolide synthase 2 (K24565)
  8,8a-deoxyoleandolide synthase 3 (K24566)
